Spatiotemporal crosstalk among mitochondrial dynamics, NLRP3 inflammasome activation, and histone lactylation drives Alpha-synuclein pathology in prodromal Parkinson’s disease
Spatiotemporal crosstalk among mitochondrial dynamics, NLRP3 inflammasome activation, and histone lactylation drives α-synuclein pathology in prodromal Parkinson’s disease. Peizhu Lv, et al. Front Cell Neurosci. 2025 Sep 18;19(NA). PMC12488627, F2

This figure describes the upstream event mechanism of mitochondrial dynamic imbalance, focusing on how DRP1-dependent hyperdivision, defects in the PINK1/Parkin pathway, and LRRK2 mutations induce excessive mitochondrial division, mtDNA leakage, and NLRP3 inflammasome activation, driving the molecular cascade of neuronal damage. This figure was created using the software BioRender

Possible Homo sapiens genes, matched automatically to the figure's text: LRRK2, PINK1, NLRP3, ECT
